Lipoprotein biosynthesis (diacylglyceryl transfer) in Francisella philomiragia subsp. philomiragia (strain ATCC 25017 / CCUG 19701 / FSC 153 / O#319-036)

Class: Protein modification

Member: Phosphatidylglycerol--prolipoprotein diacylglyceryl transferase, gene lgt (Fphi_1433), UniProt B0TYI2, EC 2.5.1.145
  L-cysteinyl-[prolipoprotein] + a 1,2-diacyl-sn-glycero-3-phospho-(1'-sn-glycerol) = an S-1,2-diacyl-sn-glyceryl-L-cysteinyl-[prolipoprotein] + sn-glycerol 1-phosphate + H(+) [RHEA:56712]
  Location: Cell inner membrane; Multi-pass membrane protein
  Function: Catalyzes the transfer of the diacylglyceryl group from phosphatidylglycerol to the sulfhydryl group of the N-terminal cysteine of a prolipoprotein, the first step in the formation of mature lipoproteins.
  Evidence for the pathway: by sequence model
